MNXR133332: glucose-6-phosphate isomerase

Reaction: 4-Deoxy-4-fluoro-D-fructose 6-phosphate = 4-Deoxy-4-fluoro-D-glucose 6-phosphate
Not balanced or not checked.
Compounds:
- 4-Deoxy-4-fluoro-D-fructose 6-phosphate (MNXM166349; sabiorkM:21372)
- 4-Deoxy-4-fluoro-D-glucose 6-phosphate (MNXM166351; sabiorkM:21373)
EC numbers: 5.3.1.9 (glucose-6-phosphate isomerase)

The same reaction in each source database:
- SABIO-RK 7261: 4-Deoxy-4-fluoro-D-glucose 6-phosphate = 4-Deoxy-4-fluoro-D-fructose 6-phosphate
